One subsystem of Staphylococcus aureus N315 (BioModels MODEL2007150001), a genome-scale metabolic model of Staphylococcus aureus: 3 reactions and 3 genes.
The model assigns no subsystems; reactions are grouped by the KEGG pathway of their KEGG reaction, so a group may be only a fragment of its pathway.

- UDP-glucose + H2O + 2 NAD+ ⇌ UDP-glucuronate + 2 NADH + H+ in the cytosol. UDPglucose:NAD+ oxidoreductase (EC 1.1.1.22), no gene assigned. KEGG R00286.
- D-Glucuronolactone + NAD+ + 2 H2O ⇌ D-Glucarate + NADH + H+ in the cytosol. D-Glucuronolactone:NAD+ oxidoreductase (EC 1.2.1.3), encoded by SA0162 or SA1736 or SA1924. KEGG R02957.
- Ascorbate ⇌ Monodehydroascorbate + H+ in the cytosol. ascorbate:acceptor oxidoreductase (EC 1.14.-.-), no gene assigned. KEGG R00645.

Subsystem: Ascorbate and aldarate metabolism